2PG transport in Acinetobacter baumannii AYE
Subsystem of Curated model of A. baumannii AYE (BioModels MODEL2406250007), a genome-scale metabolic model of Acinetobacter baumannii AYE. It holds 1 reaction.

1. D Glycerate 2 phosphate transport inout via proton symport
   D-Glycerate 2-phosphate [extracellular space] + H+ [extracellular space] -> D-Glycerate 2-phosphate [cytosol] + H+ [cytosol]